PP2A (Protein phosphatase 2A)
Signalling relations curated in SPIKE. Organism: Homo sapiens.

- Complex with members: PTPA, PPP2R5A, PPP2CA
- Upstream: ATM inhibits (-) PP2A by phosphorylation, acting on PTPA [Goodarzi 2004, PMID 15510216]
- Downstream: PP2A inhibits (-) RBL1 by dephosphorylation [Jayadeva 2010, PMID 20663872]
- Downstream: PP2A activates (+) DAPK1 by dephosphorylation. Ser308 [Gozuacik 2008, PMID 18806755]
- Downstream: PP2A activates (+) TP53 by dephosphorylation. dephosphorylation of p53 at Thr55 by B56g-PP2A as an important event occurring after DNA damage, promoting p53 activation [Shouse 2011, PMID 21460856] [Li 2007, PMID 17245430]
- Downstream: PP2A activates (+) MYC by dephosphorylation [Albihn 2010, PMID 20399964]
- Downstream: PP2A activates (+) H2AX by dephosphorylation [Chowdhury 2005, PMID 16310392]
- Downstream: PP2A activates (+) CTNNB1 by phosphorylation. Dephosphorylation of some residues in ctnnb1 by PP2A eliminates the SCF(beta-TrCP) recognition site and blocks beta-catenin ubiquitin conjugation
by the beta-trcp that leads to its degredation. By acting to protect the E3 ligase binding site, APC ensures the ubiquitin conjugation of phosphorylated beta-catenin. [Su 2008, PMID 19061640]
- Downstream: PP2A activates (+) BCL2L11 by dephosphorylation [Puthalakath 2007, PMID 17604722]
- Downstream: PP2A activates (+) CREB1 by dephosphorylation [Shanware 2010, PMID 20730097]
- Downstream: PP2A inhibits (-) CHEK2 by dephosphorylation [Carlessi 2010, PMID 20599567]
- Downstream: PP2A inhibits (-) the regulation of CTNNB1 by SCF-beta-TrCP by dephosphorylation, acting on CTNNB1 [Su 2008, PMID 19061640]
- Downstream: PP2A inhibits (-) ATM by dephosphorylation [Goodarzi 2004, PMID 15510216]
- Downstream: PP2A inhibits (-) the regulation of TOP2A by CK2 by dephosphorylation, acting on CSNK2A1 [Escargueil 2007, PMID 17212588]
- Downstream: PP2A inhibits (-) TP53 by dephosphorylation. Ser46 dephosphorylation [Mi 2009, PMID 19139122]
- Downstream: PP2A inhibits (-) PAK1 by dephosphorylation [Westphal 1999, PMID 9873003]
- Interacts with: CSNK2A1 (Y2H) [PMID 9139659]